Metabolomics Combined with Transcriptomics Analysis Revealed the Amino Acids, Phenolic Acids, and Flavonol Derivatives Biosynthesis Network in Developing Rosa roxburghii Fruit
Metabolomics Combined with Transcriptomics Analysis Revealed the Amino Acids, Phenolic Acids, and Flavonol Derivatives Biosynthesis Network in Developing Rosa roxburghii Fruit. Nanyu Li, et al. Foods. 2022 Jun;11(11):1639. PMC9180193, F8

Regulatory network of amino acid, phenolic acid, and flavonol derivative biosynthesis. (A) The regulatory correlation between the characteristic metabolites of the phenolic acid pathway and structural genes and transcription factors. (B) The regulatory correlation of the amino acid pathway. (C1) The regulatory correlation of the flavonoid pathway (naringenin chalcone and dihydroquercetin). (C2) The regulatory correlation of the flavonoid pathway (chlorogenic acid).
